Regulon: LiuR regulon
Species: Photobacterium profundum SS9
Database: RegPrecise 3
Biological process: Branched-chain amino acid degradation
Regulator family: MerR
Regulator locus tag: PBPRB1113
Regulog: LiuR - Vibrionales
Regulator type: Transcription factor
Regulation mode: repressor
Size: 17 genes in 4 operons
Method: comparative genomics reconstruction; positions are relative to the first gene's start codon

Regulated operons:
- etfD. Site: ATTTACGTTTACGTCAAC at -66 (score 5.6). Genes: etfD (PBPRB1099): Electron transfer flavoprotein-ubiquinone oxidoreductase (EC 1.5.5.1).
- etfB-etfA. Site: GTTGACGTAAACGTAAAT at -168 (score 5.6). Genes: etfB (PBPRB1098): Electron transfer flavoprotein, beta subunit; etfA (PBPRB1097): Electron transfer flavoprotein, alpha subunit.
- liuR-liuA-liuB-liuB-liuC-liuC-liuE. Sites: CTTGACGTTTACGTAAGC at -203 (score 5.7); ATTTACGTAAACGTAAAG at -174 (score 5.9). Genes: liuR (PBPRB1113): Predicted transcriptional regulator LiuR of leucine degradation pathway, MerR family; liuA (PBPRB1114): Isovaleryl-CoA dehydrogenase (EC 1.3.99.10); liuB (PBPRB1115): Methylcrotonyl-CoA carboxylase carboxyl transferase subunit (EC 6.4.1.4); liuB (PBPRB1116): Methylcrotonyl-CoA carboxylase carboxyl transferase subunit (EC 6.4.1.4); liuC (PBPRB1117): Methylglutaconyl-CoA hydratase (EC 4.2.1.18); liuC (PBPRB1118): Methylglutaconyl-CoA hydratase (EC 4.2.1.18); liuE (PBPRB1119): Hydroxymethylglutaryl-CoA lyase (EC 4.1.3.4).
- ivdA-ivdB-ivdC-ivdD-ivdE-ivdF-ivdG. Sites: CTTTACGTTTACGTAAAT at -117 (score 5.9); GCTTACGTAAACGTCAAG at -88 (score 5.7). Genes: ivdA (PBPRB1112): 3-ketoacyl-CoA thiolase [isoleucine degradation] (EC 2.3.1.16); ivdB (PBPRB1111): Methylmalonate-semialdehyde dehydrogenase (EC 1.2.1.27); ivdC (PBPRB1110): Branched-chain acyl-CoA dehydrogenase (EC 1.3.99.12); ivdD (PBPRB1109): 3-hydroxyisobutyryl-CoA hydrolase (EC 3.1.2.4); ivdE (PBPRB1108): Enoyl-CoA hydratase [valine degradation] (EC 4.2.1.17) / Enoyl-CoA hydratase [isoleucine degradation] (EC 4.2.1.17); ivdF (PBPRB1107): 3-hydroxyisobutyrate dehydrogenase (EC 1.1.1.31); ivdG (PBPRB1106): 3-hydroxyacyl-CoA dehydrogenase [isoleucine degradation] (EC 1.1.1.35).
